HTR6 (Homo sapiens): relations recorded in Comparative Toxicogenomics Database
Gene-to-gene relations here were derived automatically, often by joining two papers through a shared chemical. They need not mean that one gene acts on the other.

HTR6 controls expression of PRL [PMID 19997080].
HTR6 is affected by Aflatoxin B2 alpha [PMID 30157460]; Cuprizon [PMID 34122009]; N(alpha)-methyl-L-tryptophan [PMID 31054353]; Resveratrol [PMID 23557933]; benzo[a]pyrene [PMID 27901495]; clozapine [PMID 34122009]; ethyl methanesulfonate [PMID 23649840]; ethylparaben [PMID 37690743]; formaldehyde [PMID 23649840]; lead(0) [PMID 19921347]; lysergic acid diethylamide; methyl methanesulfonate [PMID 23649840]; olanzapine; sodium arsenite [PMID 28589171].